Organisms with evidence: Escherichia coli str. K-12 substr. MG1655, Vitis vinifera
Source: MetaCyc

Steps:
1. L-ascorbate + H2O <=> 2-keto-L-gulonate
   no enzyme is linked to this step in the database
2. 2-keto-L-gulonate + NADPH + H+ => L-idonate + NADP+ (EC 1.1.1.-)
   enzyme: 2-keto-L-gulonate reductase [Escherichia coli], encoded by ghrB (b3553); located in inner membrane (sensu Gram-negative Bacteria), cytosol
3. L-idonate + NAD+ => 5-dehydro-D-gluconate + NADH + H+ (EC 1.1.1.366)
   enzyme: L-idonate 5-dehydrogenase [Vitis vinifera], encoded by DQ124868 (VIT_16s0100g00290)
4. 5-dehydro-D-gluconate => L-threo-tetruronate + glycolaldehyde
   no enzyme is linked to this step in the database
5. L-threo-tetruronate => L-tartrate
   no enzyme is linked to this step in the database

Genes (2): ghrB, DQ124868

Pathway name: L-ascorbate degradation IV

Identifier: PWY-6704
Synonyms: tartaric acid biosynthesis; tartrate biosynthesis
Pathway class: L-Ascorbate Degradation
Expected taxonomic range: Viridiplantae
Expected taxonomic range: Viridiplantae
